Organism: Mus musculus
Source: UbiBrowser, known E3 ligase substrates

Substrates (1):
- Ybx1 (Y box protein 1): PMID 22199232

E3 family: F-box
E3 ubiquitin ligase: Fbxo33 (F-box protein 33)
